Advances in Fucoxanthin Research for the Prevention and Treatment of Inflammation-Related Diseases
Advances in Fucoxanthin Research for the Prevention and Treatment of Inflammation-Related Diseases. Biyun Guan, et al. Nutrients. 2022 Nov;14(22):4768. PMC9694790, F4

Pathway underlying the anti-tumor and anti-cancer effects of fucoxanthin (FX). FX achieves its anti-tumor effects by inhibiting inflammatory pathways such as NF-κB, MAPK, JAK-STAT, and PI3K/AKT. The expression level of GADD45α and the BAX/BCL2 ratio increased, and the expression of related cell cycle proteins, such as CDK2/4/6, Bcl-2, XIAP, and CIAP1/2, decreased after the related inflammatory pathways were inhibited by FX, which led to the regulation of apoptosis and cell cycle arrest, thus controlling tumor and cancer development and progression.

Automatic matches of the figure's words to Homo sapiens gene names (unchecked): GADD45A, BCL2, BAX, XIAP, CDK4, CDK6, CDK2
Automatic matches of the figure's words to Mus musculus gene names (unchecked): Gadd45a, Bcl2, Bax, Bc1, Xiap, Cdk4, Cdk6, Cdk2
